MNXR130531: hexokinase

Reaction: CTP (MNXM1103718) + D-glucose (MNXM1364061) = D-glucose 6-phosphate (MNXM1364111) + CDP
Not balanced or not checked.
Compounds:
- CTP (MNXM1103718; chebi:37563), C9H12N3O14P3, charge -4, SMILES NC1=NC(=O)N([C@@H]2O[C@H](COP(=O)([O-])OP(=O)([O-])OP(=O)([O-])[O-])[C@@H](O)[C@H]2O)C=C1
- D-glucose (MNXM1364061; chebi:4167), C6H12O6, charge 0, SMILES OC[C@H]1OC(O)[C@H](O)[C@@H](O)[C@@H]1O
- D-glucose 6-phosphate (MNXM1364111; chebi:61548), C6H11O9P, charge -2, SMILES O=P([O-])([O-])OC[C@H]1OC(O)[C@H](O)[C@@H](O)[C@@H]1O
- CDP (named as in the source reaction)
EC numbers: 2.7.1.1 (hexokinase); 2.7.1.2 (glucokinase)

The same reaction in each source database:
- SABIO-RK 11477: CTP + D-Glucose = CDP + Glucose 6-phosphate
- SABIO-RK 11488: CTP + D-Glucose = CDP + D-Glucose 6-phosphate
